Kinetic measurements of one enzymatic reaction
Arabidopsis thaliana: glutathione-specific gamma-glutamylcyclotransferase (EC 4.3.2.7), GGCT2 (Q84MC1). Source: Defining the cytosolic pathway of glutathione degradation in Arabidopsis thaliana: role of the ChaC/GCG family of ?-glutamyl cyclotransferases as glutathione-degrading enzymes and AtLAP1 as the Cys-Gly peptidase (PMID 25716890).
  forward direction; rate law Michaelis-Menten; recombinant; pH 8, 37 °C; kcat 0.6433 ± 0.01167 s^-1, concentration(Reduced glutathione) 0.00025 to 0.015 M, concentration(unknown compound) 0.02 mg/ml, kcat/Km(Reduced glutathione) 378.3 M^-1 s^-1, Km(Reduced glutathione) 0.0017 ± 0.0001 M
Arabidopsis thaliana: glutathione-specific gamma-glutamylcyclotransferase (EC 4.3.2.7), GGCT2 (Q84QC1). Source: Defining the cytosolic pathway of glutathione degradation in Arabidopsis thaliana: role of the ChaC/GCG family of ?-glutamyl cyclotransferases as glutathione-degrading enzymes and AtLAP1 as the Cys-Gly peptidase (PMID 25716890).
  forward direction; rate law Michaelis-Menten; recombinant; pH 8, 37 °C; concentration(unknown compound) 0.1 mg/ml, concentration(Reduced glutathione) 0.00025 to 0.015 M, Km(Reduced glutathione) 0.0049 ± 0.0011 M, kcat/Km(Reduced glutathione) 23.33 M^-1 s^-1, kcat 0.1133 ± 0.008333 s^-1
Mus musculus: glutathione-specific gamma-glutamylcyclotransferase (EC 4.3.2.7), Chac1 (Q8R3J5). Source: Mammalian proapoptotic factor ChaC1 and its homologues function as ?-glutamyl cyclotransferases acting specifically on glutathione (PMID 23070364).
  forward direction; rate law Michaelis-Menten; recombinant; pH 8, 37 °C; concentration(Reduced glutathione) 0.00025 to 0.015 M, concentration(unknown compound) 0.006 mg/ml, Km(Reduced glutathione) 0.00313 ± 0.0004 M, Vmax 0.0002722 ± 1.389e-05 mol s^-1 g^-1
Saccharomyces cerevisiae: glutathione-specific gamma-glutamylcyclotransferase (EC 4.3.2.7), GCG1 (P32656). Source: Mammalian proapoptotic factor ChaC1 and its homologues function as ?-glutamyl cyclotransferases acting specifically on glutathione (PMID 23070364).
  forward direction; rate law Michaelis-Menten; recombinant; pH 8, 37 °C; Vmax 3.056e-05 ± 1.944e-06 mol s^-1 g^-1, concentration(Reduced glutathione) 0.00025 to 0.015 M, concentration(unknown compound) 0.02 mg/ml, Km(Reduced glutathione) 0.00152 ± 0.00018 M

Reaction: Reduced glutathione <-> L-Cysteinylglycine + 5-Oxoproline (SABIO-RK)
Pathways: Glutathione metabolism; Metabolic pathways
KEGG Reaction: R11861